# ylaA to ylaD operon

Organism: Bacillus subtilis 168
Source: SubtiWiki

Genes in order:
1. ylaA (BSU_14710): unknown
2. ylaB (BSU_14720): unknown
3. ylaC (BSU_14730): RNA polymerase ECF-type sigma factor YlaC
4. ylaD (BSU_14740): anti-Sigma (YlaC)

Sigma factor: sigA, ylaC
Activated by: spx
